Organism: Pseudoalteromonas atlantica (strain T6c / ATCC BAA-1087)

Member: Bifunctional protein FolD, gene folD (Patl_3139), UniProt Q15R43, EC 1.5.1.5, 3.5.4.9
  (6R)-5,10-methylene-5,6,7,8-tetrahydrofolate + NADP(+) = (6R)-5,10-methenyltetrahydrofolate + NADPH [RHEA:22812]
  (6R)-5,10-methenyltetrahydrofolate + H2O = (6R)-10-formyltetrahydrofolate + H(+) [RHEA:23700]
  Function: Catalyzes the oxidation of 5,10-methylenetetrahydrofolate to 5,10-methenyltetrahydrofolate and then the hydrolysis of 5,10-methenyltetrahydrofolate to 10-formyltetrahydrofolate.
  Evidence for the pathway: by sequence model
Member: Serine hydroxymethyltransferase, gene glyA (Patl_1299), UniProt Q15WB3, EC 2.1.2.1
  (6R)-5,10-methylene-5,6,7,8-tetrahydrofolate + glycine + H2O = (6S)-5,6,7,8-tetrahydrofolate + L-serine [RHEA:15481]
  Cofactors: pyridoxal 5'-phosphate
  Location: Cytoplasm
  Function: Catalyzes the reversible interconversion of serine and glycine with tetrahydrofolate (THF) serving as the one-carbon carrier. This reaction serves as the major source of one-carbon groups required for the biosynthesis of purines, thymidylate, methionine, and other important biomolecules. Also exhibits THF-independent aldolase activity toward beta-hydroxyamino acids, producing glycine and aldehydes, via a retro-aldol mechanism.
  Evidence for the pathway: by sequence model

Pathway: tetrahydrofolate interconversion (one-carbon metabolism) in Pseudoalteromonas atlantica (strain T6c / ATCC BAA-1087).
